Myocyte Enhancer Factor 2

Organism: Homo sapiens

Subunits:
Myocyte-specific enhancer factor 2A (MEF2A, UniProt Q02078)
Myocyte-specific enhancer factor 2B (MEF2B, UniProt Q02080). Transcriptional activator which binds specifically to the MEF2 element, 5'-YTA[AT](4)TAR-3', found in numerous muscle-specific genes. Activates transcription via this element. May be involved in muscle-specific and/or growth factor-related transcription.
Myocyte-specific enhancer factor 2C (MEF2C, UniProt Q06413). Transcription activator which binds specifically to the MEF2 element present in the regulatory regions of many muscle-specific genes. Controls cardiac morphogenesis and myogenesis, and is also involved in vascular development. Plays an essential role in hippocampal-dependent learning and memory by suppressing the number of excitatory synapses and thus regulating basal and evoked synaptic transmission. Crucial for normal neuronal development, distribution, and electrical activity in the neocortex. Necessary for proper development of megakaryocytes and platelets and for bone marrow B-lymphopoiesis. Required for B-cell survival and proliferation in response to BCR stimulation, efficient IgG1 antibody responses to T-cell-dependent antigens and for normal induction of germinal center B-cells. May also be involved in neurogenesis and in the development of cortical architecture (By similarity). Isoform 3 and isoform 4, which lack the repressor domain, are more active than isoform 1 and isoform 2.
Myocyte-specific enhancer factor 2D (MEF2D, UniProt Q14814). Transcriptional activator which binds specifically to the MEF2 element, 5'-YTA[AT](4)TAR-3', found in numerous muscle-specific, growth factor- and stress-induced genes. Mediates cellular functions not only in skeletal and cardiac muscle development, but also in neuronal differentiation and survival. Plays diverse roles in the control of cell growth, survival and apoptosis via p38 MAPK signaling in muscle-specific and/or growth factor-related transcription. Plays a critical role in the regulation of neuronal apoptosis (By similarity).

Regulation:
Mitogen-activated protein kinase 14 with Magnesium activates (+) Myocyte Enhancer Factor 2